uroporphyrin I (Homo sapiens): relations recorded in Recon X
Pathway Commons derived these pairs by rule from the database's reactions. Any PMIDs belong to those reactions, and may not test the pair.

uroporphyrin I is produced from uroporphyrinogen III(8-) [PMID 11281297].
uroporphyrin I is used to produce uroporphyrinogen III(8-) [PMID 11281297].